PRPF6 (PRP6 pre-mRNA processing factor 6 homolog (S. cerevisiae))
Signalling relations curated in SPIKE. Organism: Homo sapiens.

Member of: U5 snRNP (complex)
Upstream: ATM regulates (effect not stated) PRPF6 by phosphorylation
Upstream: ATR regulates (effect not stated) PRPF6 by phosphorylation. QIN [Mu 2007, PMID 17478428]
Interacts with: SF3A2 [PMID 17332742]; UBE2I (IP) [PMID 16713569]; CD2BP2 (Y2H) [PMID 15840814, 17145710, 17353931]; RNPS1 (Y2H) [PMID 17145710, 17353931]; PHLDA3 (Y2H) [PMID 17145710, 17353931]; SMARCA2 (Y2H) [PMID 16341228, 17145710]; SNRPB (Y2H) [PMID 17145710, 17353931]; ARAF (Y2H) [PMID 12620389, 17145710]; AR (IP) [PMID 16713569]; SNRNP40 (Y2H) [PMID 17145710, 17353931]